A KEGG ortholog group

[Functional classification]
- KEGG Orthology (KO) > Not Included in Pathway or Brite > Unclassified: metabolism > Enzymes with EC numbers

Name of this ortholog: dehydrogenase/reductase SDR family member 7B
KEGG ortholog K11166
Symbol: DHRS7B
EC: 1.1.-.-

[Genes in model organisms]
- Homo sapiens (human): DHRS7B
- Mus musculus (house mouse): Dhrs7b
- Drosophila melanogaster (fruit fly): CG7601
- Caenorhabditis elegans (nematode): T25G12.13, dhs-30
- Rattus norvegicus (rat): Dhrs7b
- Danio rerio (zebrafish): dhrs7b

[References]
- Lodhi IJ et al. Inhibiting adipose tissue lipogenesis reprograms thermogenesis and PPARgamma activation to decrease diet-induced obesity. Cell Metab 16:189-201 (2012) doi:10.1016/j.cmet.2012.06.013
